RGS3: innate immunity interactions
Curated in InnateDB. Organism: Homo sapiens.

- APP physically associates with RGS3 (physical association). protein array, PMID 21832049